Nervonic acid (cpd05238) in ModelSEED biochemistry

formula C24H45O2, charge -1, mass 365.0; SMILES CCCCCCCC/C=C\CCCCCCCCCCCCCC(=O)[O-]; InChIKey GWHCXVQVJPWHRF-KTKRTIGZSA-M

Synonyms: (15Z)-tetracosen-15-oate; (15Z)-tetracosenoate; (15Z)-Tetracosenoic acid; (15Z)-tetracos-15-enoate; (Z)-15 tetracosenoate; (Z)-15-Tetracosenoic acid; (Z)-15-tetracosenoate; (Z)-tetracos-15-enoate

KEGG C08323; MetaCyc CPD-14268; ChEBI 32392; BiGG nrvnc

Formed in:
- H2O + Nervonoyl-CoA => CoA + H+ + Nervonic acid (rxn11723, EC 3.1.2.-)
- H2O + NADP + (15Z)-tetracos-15-enal => NADPH + 2 H+ + Nervonic acid (rxn36487, EC 1.2.1.5)
- H2O + NAD + (15Z)-tetracos-15-enal => NADH + 2 H+ + Nervonic acid (rxn36488, EC 1.2.1.5)
- H2O + NADP + tetracosanal <=> NADPH + 4 H+ + Nervonic acid (rxn36491, EC 1.2.1.5)
- H2O + NAD + tetracosanal <=> NADH + 4 H+ + Nervonic acid (rxn36492, EC 1.2.1.5)
- H2O + N-(15Z-tetracosenoyl)-sphing-4-enine <=> Sphingoid + Nervonic acid (rxn51355)
- H2O + 1-(15Z-tetracosenoyl)-glycerol => H+ + Glycerol + Nervonic acid (rxn54408)
- H2O + (15Z)-tetracosenamide => NH3 + Nervonic acid (rxn55382)
- H2O + N-(15Z-tetracosenoyl)-ethanolamine <=> Aminoethanol + Nervonic acid (rxn55407)
- H2O + N-(15Z-tetracosenoyl)-taurine <=> Taurine + Nervonic acid (rxn55411)
Consumed in:
- ATP + CoA + Nervonic acid <=> PPi + AMP + Nervonoyl-CoA (rxn19246, EC 6.2.1.3)